SEMA7A: pathway-derived functional interactions
Reactome functional interaction network. Organism: Homo sapiens.

SEMA7A is acted on by [expression control] BATF, EP300, MEF2A, MEF2C, NANOG, PAX5, SPI1, TCF12.
SEMA7A is functionally linked, without direction, to [same complex, shared input] ITGA1, ITGB1, PLXNC1.